Reaction: NADP+ + (-)-trans-Carveol <-> H+ + NADPH + (-)-Carvone (SABIO-RK)
Pathways: Biosynthesis of secondary metabolites; Limonene and pinene degradation; Monoterpenoid biosynthesis
KEGG Reaction: R03114
MetaNetX Reaction: MNXR107956
Rhea Reaction: 13629
MetaCyc Reaction: CARVEOL-DEHYDROGENASE-RXN

Arabidopsis thaliana: With NAD(+) or NADP(+) as acceptor (EC 1.1.1), At2g29150 (Q9ZW03). Source: Substrate flexibility and reaction specificity of tropinone reductase-like short-chain dehydrogenases (PMID 24583623).
  NADPH + H+ + (-)-Carvone => NADP+ + (-)-trans-Carveol; recombinant; pH 5, 30 °C; concentration(NADPH) 0.0002 M, kcat/Km((-)-Carvone) 260 M^-1 s^-1, concentration((-)-Carvone) 1e-05 to 0.005 M, Km((-)-Carvone) 0.00183 ± 0.00017 M, kcat 0.47 ± 0.02 s^-1
Arabidopsis thaliana: With NAD(+) or NADP(+) as acceptor (EC 1.1.1), SAG13 (Q9ZW18). Source: Substrate flexibility and reaction specificity of tropinone reductase-like short-chain dehydrogenases (PMID 24583623).
  H+ + (-)-Carvone + NADPH => NADP+ + (-)-trans-Carveol; recombinant; pH 5, 30 °C; kcat/Km((-)-Carvone) 2250 M^-1 s^-1, Km((-)-Carvone) 7.57e-05 ± 7.6e-06 M, concentration(NADPH) 0.0002 M, concentration((-)-Carvone) 1e-05 to 0.005 M, kcat 0.17 ± 0.004 s^-1
Cochlearia officinalis: With NAD(+) or NADP(+) as acceptor (EC 1.1.1), TR (A7DY56). Source: Substrate flexibility and reaction specificity of tropinone reductase-like short-chain dehydrogenases (PMID 24583623).
  NADPH + (-)-Carvone + H+ => (-)-trans-Carveol + NADP+; recombinant; pH 5, 30 °C; kcat/Km((-)-Carvone) 1930 M^-1 s^-1, concentration((-)-Carvone) 1e-05 to 0.005 M, Km((-)-Carvone) 6.23e-05 ± 7.7e-06 M, concentration(NADPH) 0.0002 M, kcat 0.12 ± 0.003 s^-1